Reaction: CMP (MNXM1103302) + H(+) (MNXM1) + ADP (MNXM40333) = cytidine (MNXM1363925) + ATP (MNXM3)
Mass and charge balanced.
Compounds:
- CMP (MNXM1103302; chebi:60377), C9H12N3O8P, charge -2, SMILES NC1=NC(=O)N([C@@H]2O[C@H](COP(=O)([O-])[O-])[C@@H](O)[C@H]2O)C=C1
- H(+) (MNXM1; mnx:PROTON), H, charge 1, SMILES [H+]
- ADP (MNXM40333; chebi:456216), C10H12N5O10P2, charge -3, SMILES NC1=NC=NC2=C1N=CN2[C@@H]1O[C@H](COP(=O)([O-])OP(=O)([O-])[O-])[C@@H](O)[C@H]1O
- cytidine (MNXM1363925; chebi:17562), C9H13N3O5, charge 0, SMILES NC1=NC(=O)N([C@@H]2O[C@H](CO)[C@@H](O)[C@H]2O)C=C1
- ATP (MNXM3; chebi:30616), C10H12N5O13P3, charge -4, SMILES NC1=NC=NC2=C1N=CN2[C@@H]1O[C@H](COP(=O)([O-])OP(=O)([O-])OP(=O)([O-])[O-])[C@@H](O)[C@H]1O

The same reaction in each source database:
- BiGG: ADP C10H12N5O10P2 + CMP C9H12N3O8P + H+ = ATP C10H12N5O13P3 + Cytidine
- BiGG: ADP C10H12N5O10P2 + CMP C9H12N3O8P = ATP C10H12N5O13P3 + Cytidine
- KEGG: ATP + Cytidine <=> ADP + CMP
- MetaCyc: cytidine + ATP => CMP + ADP + H+
- Rhea: cytidine + ATP = CMP + ADP + H(+)
- SABIO-RK: ATP + Cytidine = ADP + CMP
- ModelSEED: ATP + Cytidine = ADP + CMP + H+
- VMH: ATP + Cytidine => h + ADP + CMP

Names: ATP:cytidine 5'-phosphotransferase; Cytidine kinase (ATP); Cytidine kinase (ATP), mitochondrial; R00513; cytidine kinase (ATP); cytidine kinase; uridine/cytidine kinase; deoxycytidine kinase
EC numbers: 2.7.1.-; 2.7.1.213 (cytidine kinase); 2.7.1.48 (uridine/cytidine kinase); 2.7.1.74 (deoxycytidine kinase)
Source identifiers: BiGG CYTDK1, BiGG CYTDK1_1, BiGG CYTDK2m, KEGG R00513, MetaCyc CYTIKIN-RXN, Rhea 24674, SABIO-RK 212, ModelSEED rxn00365, VMH CYTDK1, VMH CYTDK2m
MetaNetX MNXR190860
